Tyrosine metabolism
Source: KEGG, through Pathway Commons. Organism: Saccharomyces cerevisiae.
Linked maps: Citrate cycle (TCA cycle); Isoquinoline alkaloid biosynthesis; Phenylalanine, tyrosine and tryptophan biosynthesis; Phenylpropanoid biosynthesis
Genes (0): 
Small molecules (26): (3,4-dihydroxyphenyl)acetic acid; (4-hydroxy-3-methoxyphenyl)acetaldehyde; (4-hydroxyphenyl)acetaldehyde; (4-hydroxyphenyl)pyruvic acid; 2-oxoglutaric acid; 3,4-dihydroxymandelaldehyde; 3,4-dihydroxymandelic acid; 3,4-dihydroxyphenylacetaldehyde; 3-Methoxy-4-hydroxyphenylglycolaldehyde; 4-hydroxyphenylacetic acid; 4-hydroxyphenylacetyl-CoA; 4-hydroxyphenylacetylglycine; L-alanine; L-glutamic acid; L-tyrosine; N-methyltyramine; S-adenosyl-L-homocysteine; S-adenosyl-L-methionine; coenzyme A; glycine; homovanillic acid; hordenine; pyruvic acid; succinic acid; succinic semialdehyde; vanillylmandelic acid
These relations were computed from reaction records, so a cited paper may support only one of the underlying steps.

Binary relations derived from the pathway's reactions:
S-adenosyl-L-methionine is used to produce S-adenosyl-L-homocysteine [PMID 1508200, 2686980, 3057511, 3346227, 7989373, 8674114 and 124 more]; hordenine.
Each of glycine, 4-hydroxyphenylacetyl-CoA is used to produce 4-hydroxyphenylacetylglycine, coenzyme A.
(4-hydroxyphenyl)acetaldehyde is used to produce 4-hydroxyphenylacetic acid.
succinic acid is used to produce succinic semialdehyde.
Each of (4-hydroxyphenyl)pyruvic acid, L-alanine is used to produce L-tyrosine, pyruvic acid.
succinic semialdehyde is used to produce succinic acid [PMID 19300440].
N-methyltyramine is used to produce S-adenosyl-L-homocysteine, hordenine.
L-tyrosine is used to produce (4-hydroxyphenyl)pyruvic acid, L-alanine, L-glutamic acid.
4-hydroxyphenylacetic acid is used to produce (4-hydroxyphenyl)acetaldehyde.
vanillylmandelic acid is used to produce 3-Methoxy-4-hydroxyphenylglycolaldehyde.
3,4-dihydroxymandelic acid is used to produce 3,4-dihydroxymandelaldehyde.
3,4-dihydroxymandelaldehyde is used to produce 3,4-dihydroxymandelic acid.
3-Methoxy-4-hydroxyphenylglycolaldehyde is used to produce vanillylmandelic acid.
3,4-dihydroxyphenylacetaldehyde is used to produce (3,4-dihydroxyphenyl)acetic acid.
(4-hydroxy-3-methoxyphenyl)acetaldehyde is used to produce homovanillic acid.
2-oxoglutaric acid is used to produce (4-hydroxyphenyl)pyruvic acid, L-glutamic acid.
pyruvic acid is used to produce (4-hydroxyphenyl)pyruvic acid, L-alanine.
(3,4-dihydroxyphenyl)acetic acid is used to produce 3,4-dihydroxyphenylacetaldehyde.
homovanillic acid is used to produce (4-hydroxy-3-methoxyphenyl)acetaldehyde.
S-adenosyl-L-methionine reacts with N-methyltyramine.
glycine reacts with 4-hydroxyphenylacetyl-CoA.
(4-hydroxyphenyl)pyruvic acid reacts with L-alanine.
L-tyrosine reacts with 2-oxoglutaric acid, pyruvic acid.